Swimming behavior enabled by zc4h2 Drer
Organism: Danio rerio
Type: Gene Ontology causal activity model
Gene products: zc4h2

Activities:
1. activity of zc4h2 [mutant phenotype: PMID 36250278]
   is causally upstream of or within swimming behavior [mutant phenotype: PMID 36250278]
2. activity of zc4h2 [mutant phenotype: PMID 36250278]
   is causally upstream of or within neuromuscular process controlling balance [mutant phenotype: PMID 36250278]